# mip120 (Myb-interacting protein 120) (part 2 of 2)

Organism: Drosophila melanogaster
Source: DroID transcription factor to gene interactions

Targets from modENCODE-24-JAN-11, continued:
CG15336, Ugt35D1, Cnb, CG2082, Mul1, Ccm3, CG8060, Ogg1, CG31643, feo, CG11788, Npc1a, P32, sqd, CG17841, Ubi-p63E, Prp16, tra2, Fancl, FIG4, Myd88, HmgD, Rbp1, msb1l, myo,
FBgn0031308, Coprox, Prtl99C, lncRNA:CR42862, BTBD9, Ype, ASPP, Rlb1, MESR4, Uxs, CG2608, HP1D3csd, CG1648, rumi, CG9107, SF2, PDZ-GEF, Oseg6, CG8093, CG32066, CG6340, Stam, klar, CG12106, bs,
CG13551, ND-75, Dhx15, Tif-IA, CG10165, CG4789, NtR, CG8245, Dnaaf4, Srp54, CG14543, Spn27A, Chmp1, Lamtor1, CG42238, DENR, Hpr1, CG14613, CG8079, eIF3j, Pax, CG13893, CG14314, PIG-X, CG2493,
CG13630, Klp10A, aralar1, CG13605, Orcokinin, c11.1, stj, Pfas, Pgant4, HmgZ, RhoGEF4, CG4199, eIF2A, sced, CG8003, PolE2, wap, CG13850, Asx, CG9154, RhoU, Nt5a, Mt2, Fkbp59, PNUTS,
Tango11, CG32409, Ndc1, mys, CG9215, eIF4E1, frj, borr, cnc, NijC, Ote, CCT4, trbl, ubl, Ho, Rab14, Tbc1d15-17, CG11837, Tmem214, alphaTub84B, MFS18, CG33228, Tcs1, Naxd, CG32436,
Myb, CG7536, RpL23, Rpn11, dlp, CG3556, bcd, mahe, pita, geminin, CG3224, CG4198, Srrm1, CG1998, Sqor, unc, CG31142, CG6766, CG4679, BigH1, swm, GalT1, CG4230, dmt, Gen,
CG11537, Coq2, CG12883, Fmr1, Bacc, eEF2, CG1532, CNBP, CG1172, Shark, CG15912, g, LysRS, CG5664, CG4594, Nepl8, CG11560, SdhB, barr, Mlh1, Cht2, kappaB-Ras, aurA, yrt, Art1,
slv, Bx, Cth, Hira, dre4, FBgn0039177, RpL8, Rad1, CG8097, Polr1H, csw, PIG-C, CG17646, FBgn0038421, Manf, Iml1, Ndae1, Orc2, HP1b, D12, Sgf11, Tsp97E, BCL7-like, Rme-8, Gasz,
CG3358, exd, Cyp40, Pof, Mtp, wde, Tdg, nsl1, alien, achi, Alh, hd, Rbm13, Ncoa6, CG31957, Wwox, PAPLA1, vito, loco, Leash, CG3792, Snoo, Hrb27C, CG17187, TrpRS,
pod1, Meltrin, gammaCOP, Upf1, CG13694, CG11857, CG8939, mute, Nmnat, CG4853, Rab8, Axn, Nedd4, CG31388, MED14, Sply, wol, eEF1beta, MCTS1, Ube4A, FBgn0261241, CG15358, GlyRS, FBgn0267912, CG10132,
f-cup, trx, lncRNA:CR32582, Tbcc, Rel, Fgop2, CG12091, SCCRO4, CG15484, Lap1, CG11257, eEFSec, RpL7A, CG9922, Rpn8, coro, CG16985, Cul1, Cchl, RpL22, RpS2, Bem46, smg, fl(2)d, Alg1,
tHMG1, CG11839, CG7755, apt, Srp68, Spn88Eb, Rich, pit, Pxt, Pgant7, CG4975, superdeath, Ctr1B, Arp1, CG8768, UGP, Cp110, pug, CG16753, Zfrp8, Doa, Trap1, Xpd, Pex14, CG2182,
CG13005, Echs1, gol, dap, RpS19b, san, ema, l(3)73Ah, CG12159, CG8837, CG34228, CG14545, FBgn0053139, Idh3a, CG31743, kra, ATPsynG, CG2147, Smyd5, Pstk, Nf-YA, tok, CG4259, CG4174, Pex2,
CG10948, Dek, Reck, CG9062, CG6583, Ids, Jon25Bi, Rala, Ctu2, Cdk2, Glg1, CG12112, CG14995, phtf, CdGAPr, alphaCOP, GAPcenA, Coa8, mIF3, ago, Rbbp5, sqh, mRpL47, foi, aph-1,
Prp5, Cox17, chico, RpL7, CG5273, CG7685, PolZ2, Arp2, Gp210, CG34296, Dd, UQCR-6.4, Trissin, maf-S, ppan, loqs, Jarid2, CG14965, FBgn0033466, CG32163, mdu, CG5746, cana, sni, DCP1,
CG5567, CG10265, Aasdh, Fnta, Ccz1, Or46a, Dip-B, sbm, TTLL4B, CG9281, Rab27, Rm62, CalpC, Kdm5, shf, MFS15, CG6951, wash, CG31347, Tomosyn, Hat1, Vps2, CG42245, CG11601, Ipp,
CG32091, lawc, fal, CG3735, FBgn0019948, FBgn0041203, kermit, Tmhs, eIF2beta, rngo, CG8312, CG3625, CG15432, Irc, CG12320, dgt3, Hus1-like, CG7029, Sln, Pc, Dpm2, Fatp1, Lnk, Abcd3, Fpgs1,
CG10804, Sec20, Fip1, SkpB, bel, CG4970, Socs44A, CG5323, cno, CDK2AP1, SmydA-3, CG14840, rudhira, agt, Uck, Rtnl2, ix, yellow-f2, ATPsynCF6, CG1812, Dbp21E2, CG8372, comt, CG33108, PolA1,
Rpp14a, Hpf1, pcx, EndoB, pan, Srp72, Caf1-55, spirit, CG17819, bys, CG5114, chn, CG42340, Mat1, Su(z)12, Rs1, botv, CG17778, drosha, Rcd4, CG32281, Chi, CG32679, CG8728, Nt5c,
Osbp, Cirl, Dpit47, Drat, CG11674, Ttc7, S6kII, Syt14, CG31510, yem, eIF1, qtc, Cse1, Ocrl, Naa80, CG2875, Hap40, kdn, CG2685, Bdbt, mxt, Dhit, RFeSP, CG6689, RpS6,
CG6567, Cals, CG32579, SCAP, CG13784, PGRP-LD, KrT95D, Sfxn1-3, Hakai, neb, CG10931, CG16888, opm, CG4596, CG3156, AhcyL1, Rip11, MFS16, Fbl6, CG7239, Syx18, CG31156, Alg2, CG5721, rtet,
CG3732, CG34132, CG11076, CG13901, CG7785, aus, Mgat4a, Tom7, bves, Polr2G, CG34008, CG11723, Zasp66, Atox1, Mpc1, tamo, mRpL49, Ant2, CG42588, Alg12, spn-A, Dtd, JIL-1, scaf6, vls,
dah, egh, Spindly, Dph1, PGAP5, Oat, Sec13, mRpS18B, CG32483, AnxB9, CG8726, CG32276, Smug, CG17721, Eogt, CG5850, NitFhit, Vha68-1, Eh, ABCB7, CG6791, CG5767, CG11007, Usp2, ppk5,
eIF3i, FBgn0053199, Dbp73D, CG9630, meigo, CheA29a, trbd, Mtr3, HSPC300, Nrd1, CG13896, Nep7, CG2519, CG4951, Stt3B, Dlic, CG10747, HisRS, ssx, slim, CG7272, CG8010, Polr1E, Polr2E, Rheb,
CG32313, CG11970, Buffy, Ykt6, Ir76a, stau, Vps13, CG6094, CG7791, CG17327, p24-1, CG31373, TBPH, Dg, babo, Det, Spase22-23, CG18764, Lk, simj, Pkn, CG13692, RpS13, Tis11, CstF50,
CtsF, Hydr2, kud, UBL3, Sas10, gcl, CG30503, Sec10, CG3552, velo, CG15706, CG5149, Paip1, CLS, gudu, CG14864, Ist1, CG6654, VhaM9.7-a, CG12868, CG4332, mRpS9, RabX6, Su(dx), CG32536,
Paris, Wdfy2, PIG-T, CG4119, Prp38, RpS18, twe, CG5569, CG14778, Cubn2, CG7407, CG10949, RpS14b, CG10055, Fur1, CG8860, Ranbp16, CG13994, CoRest, CG7332, CG8298, Rad17, pix, Brms1, CG6833,
CG9577, pie, PCID2, FBgn0036125, CG4820, Rox8, sli, mRpL9, ncm, ec, Snx16, mrn, Tnpo, CG32537, CG12384, yps, eff, step, Tsp39D, Sos, Pdha, l(2)37Cb, akirin, PIG-G, glu,
Nup154, CG5885, CG14414, Map205, pcm, Prosbeta2R2, CG15073, CG8136, CG11357, Xxylt, RpL35, Dpy-30L1, Hou, Su(var)3-7, Orc6, CG12974, CG10959, Rh5, holn1, Scamp, CG14893, MED8, ALiX, Mgat1, Cdk5,
CG17959, CG5339, Smn, CG11109, FBgn0031821, Ndc80, Rbf, Nup214, Arp5, Myo61F, Rtel1, Gapdh1, l(2)k09913, wech, Arc42, Ubc2, FBgn0259704, CG11050, Pat1, Drep2, CG8671, CG12010, l(3)neo43, Amun, CG5555,
raskol, DhpD, Pyroxd1, Oatp30B, CG6683, tow, CG18324, MetRS-m, CG4872, CG11906, CG8320, CG5877, CG10026, Chd3, CG6073, PNKP, CG14100, ATP7, CG11089, Prosalpha3, RhoGAP71E, NC2beta, fra, CG9344, CG13920,
sax, Nurf-38, CG30105, CG16863, CG1598, Sh3beta, CG5986, FBgn0013984, gdl-ORF39, Dgkepsilon, Hr39, Nacalpha, CG8545, eIF4G2, CG31974, CG5916, CG12056, CG7739, CG14646, CG4957, CG31789, Slh, Lac, FBgn0000556, Hsc70-5,
ATPsynD, CG7218, CG14883, Rpn6, Shawn, Blos1, CG13175, Prp31, CG17625, CG8834, drpr, Irk3, pum, CG11151, CG9839, clu, lectin-24Db, CG12698, Uch-L5, CG14767, Spt-I, CG6465, Dlish, REPTOR, CG10576,
FBgn0051713, chif, RhoGAPp190, CG6051, dgt2, Gnf1, Ggamma1, PhKgamma, CG17652, CG42554, amrt, CG11125, PCNA, Nsun2, dsh, CG10979, RpS4, CG3719, CG14868, rho-7, CG34447, CG32095, CG2909, CG7829, Fitm,
Df31, EMC4, rush, CG10340, Tango5, Nrx-1, didum, BthD, Cbp20, CG8360, p38b, bwa, CG15386, bon, ND-SGDH, CG32262, mRpL17, CG16711, Blos2, Pbp45, Npc2e, Or71a, mask, Tbce, epsilonCOP,
Naprt, CG4041, tank, DIP2, tkv, RpL7-like, CG31915, CG4554, CG15535, CG10958, RpS5a, CG42788, CG3808, CG14322, CG4822, FBgn0261014, CG31550, Hecw, Nadk1a, FBgn0026753, shg, CG6674, CG15027, CG32573, Gprk2,
cni, Ero1L, Vps60, csul, AspRS, cyp33, Nca, CG6878, Dim1, CrebB, CG14182, Pdp, Edem1, REPTOR-BP, lwr, Ube4B, RpL29, FBgn0031781, Nrx-IV, Dph3, CG16812, CG4404, CG31064, fbl, Orp8,
CG15922, CG2926, CG32428, IFT52, UK114, Nipsnap, Gbeta5, fray, CG4942, Dph5, l(1)G0020, nbs, CG14292, Reps, PolZ1, JMJD7, ebi, Lpt, SF1, fmt, sotv, RASSF8, Elp4, fan, CG12520,
CG33493, GstT2, mxc, Top3alpha, CG30184, VhaAC45, CG14480, pck, UQCR-Q, Aduk, CG10283, Kdm4B, CG15643, Uba1, Nufip, Plc21C, Torsin, CG9436, cid, Tps1, CG7650, CG5704, CG14721, Drice, ND-B14,
PIG-P, Pgd, r-l, CG10254, CG4678, CRIF, CG3061, Pex19, Fer1HCH, CG11815, PpD3, CG14511, Phax, CG14309, CG4611, CG4049, CG1907, RYBP, Smyd4-1, FBgn0259705, AANATL4, mRpL22, Mrp4, CG13373, MTPAP,
FBgn0263131, Ankle2, Non2, Pcmt, FBgn0032361, SERCA, LSm3, Lasp, CG11693, CG15356, CG42556, Pask, Lsm10, Snrk, CG6678, Setx, CG12020, Pp1-87B, CG5800, CG17977, CG34310, ATPsynO, Brca2, P5cr-2, CROT,
ssp3, CG3651, Socs16D, CG15760, CG1407, Kpc1, CG14210, mei-S332, CG18659, Mink, CG8230, eIF1A, CG7950, Mpp6, Cdk4, Vap33, MED24, CG7879, FoxK, adp, Ptip, CG8128, CG1582, siz, fdl,
r, dmpd, Dbp45A, Opbp, vlc, CG17145, FucT6, CG6276, RpL23A, Zip99C, Fadd, CG7326, CG6845, Nop56, Vps20, frc, Mulk, Aladin, CG10098, N, CG42633, CG3176, CG31516, CG12204, Ubc6,
stumps, magu, CG10600, Syx1A, CG11362, dlg1, hdm, RhoGAP93B, ben, Stoml2, uzip, mars, Pep, nom, Rop, CG4927, CG14411, kto, Rev1, CG10353, U3-55K, CG5359, CG15019, Ipk1, Mi-2,
sdt, Tsen15, Naa15-16, CG15708, CG3184, gammaSnap2, hiw, Fur2, egg, ksh, CG2889, Grp170, modSP, Miga, CG6695, bur, dome, alphaTub84D, pasha, vig2, Sou, CG42455, PIG-Q, S6KL, bic,
CG12054, Pex10, CG42615, CG13599, CG15533, nrv2, Tim9b, kis, Fancd2, CG13748, smid, CG34015, RpL18A, CG12935, tral, osa, CG13392, CG34229, rux, CG5973, Ance, CG2258, EndoG, CG13760, CG32102,
CG9988, Wsck, CG30094, Dhps, CG11263, Hsc20, CG15213, Trs31, CG17985, CG14005, CG13516, Atg14, CG9674, RpLP0, CG10616, elg1, ssp, dod, mRpS14, Sf3a2, kuz, bmm, Hgsnat, TORIP, SCCRO,
dop, PAN2, Mvk, Galk, CG12608, Hil, px, Pomp, Mocs1, nan, e(y)3, RpL24, Sbat, Dh44, CCT3, AlaRS, GstT1, Blos3, Rab5, Zpr1, wcd, CG13771, Spc105R, RtcB, PLCXD,
LTV1, CG3165, CG16868, CG3652, CG14711, Pngl, Sec61alpha, Arp10, sicily, CG6321, Abl, Prip, CG17207, CG7772, CG3253, acs, Arf4, mh, Vps33B, MSBP, CG14079, par-6, snama, CG10375, Dlc90F,
scny, CG15814, Ts, CG5033, prod, CG12288, SMC6, CG11504, mbc, CG33474, bsd, D1, CG10444, CG6565, Caf1-180, cert, Cdk5alpha, POLDIP2, msl-1, Ravus, stck, CG6015, UbcE2H, kraken, Kmn1,
mi, CG10802, GstE13, Prp8, CG6428, CG34116, FBgn0016700, CG4751, RtGEF, baf, vimar, CG15914, dnc, Tab2, wapl, Klp68D, Actbeta, FLASH, GABPI, spen, G9a, LPCAT, Ric, puf, CG32117,
Ilk, cerv, CG15445, Coq9, CG31111, CG33177, Ppcdc, CG17806, tth, Pfdn5, SoYb, CG12818, Argk2, CG10286, 128up, CG34404, Polr1B, CG10431, CG15160, Sod2, PSMG1, CG10462, CG17508, Fen1, CG11638,
Elp2, CG5770, CG31908, CstF64, Tudor-SN, CG14667, Lrpprc2, Obp47b, Apc, CG7231, Ptp69D, Nthl1, CG9240, NHP2, Sin1, grp, mge, pall, CG31278, Tsp42Ee, Amph, D2hgdh, Nse1, CG17801, sip1,
Sap130, CG5938, Nup98-96, alpha-Man-Ia, Jwa, Syx17, beta3GalTII, conv, CG9784, CG9915, hyd, FBgn0040237, okr, Veneno, Abp1, Spg7, Nnf1a, CG9752, CG10405, l(3)76BDm, CG10470, BubR1, Sas-4, mRpS33, CG6299,
Exo70, Hsc70-4, CG7137, Arfip, Scgalpha, Zip48C, CG32767, su(sable), e(y)2b, CG5577, CG6154, sun, CG1628, CG9004, CG7857, pAbp, Pka-R1, ACXD, CG32473, Sarm, AP-2sigma, CG5043, ZnT63C, tweek, Etl1,
thoc5, Usp10, SerT, CG5376, RagC-D, TppII, shi, Mitofilin, CG8159, RecQ4, RpL14, U2af38, ND-B16.6, z, CG5004, Akt, MTA1-like, CG8461, CG13690, Blos4, EndoGI, mRpS10, FBgn0031842, scu, Adck5,
CG1847, RNaseX25, CG5180, mts, CG9945, CG6923, mura, CG7276, Ahcy, Tom40, Idh3b, CG14036, mRpS18C, CG13014, FBgn0026370, Ythdc1, Cyt-c1L, CG8516, tko, Tmem18, GstO3, CG13671, Srp54k, CG33170, Sc2,
Rpt1, COX5A, TM4SF, Itpr, FBgn0024977, cort, CSN7, zuc, Pka-R2, mTerf5, Cep97, retm, CG2211, CG32425, Phae1, LSm1, HtrA2, CG15237, spt4, CG34214, FBgn0039450, Src42A, CG8155, CG15930, CG7133,
CG3902, CG8089, CG5196, Tmep, Taf7, CG10465, pasi2, Cmtr1, Uba3, gdl, CG30467, Sws1, CG30120, Rpp20, cin, deltaCOP, wge, Nup188, Rpt6, CG3632, CG14434, Rap1, asun, Mbs, ERR,
Kul, CG13192, Tmem131, vret, CG8490, phol, Gbeta13F, Rpn5, Alg10, mus301, eIF3f1, CG31955, Cks30A, wkd, Baldspot, Acph-1, CG10516, CG3163, Ulp1, Nedd8, FBgn0033059, CG3857, Eip63E, nesd, mRpL55,
mRpL23, Coq5, Mau2, Vti1a, CG33654, CG12659, cdi, Snap29, Ssadh, osi, Chchd2, CG10418, CG4565, nemy, Hmt-1, Dhc64C, Sras, Dlip2, Nbr, Hrb87F, RpS23, tun, pav, CG8915, ND-B14.5B,
dpa, CG12016, mthl2, CG14408, CG8635, CG17568, l(2)37Cd, stx, RpS30, Atg16, CG33158, Gnptab, COX7A, Nmdmc, Rrp1, CG6729, kuk, CG14052, hng2, CG3726, lolal, Arl5, CG9590, CG30108, mam,
CG6420, Ziz, thoc6, Membrin, krz, CG6966, Fancm, CG13295, strat, CG7202, FeCH, Moe, CG7728, Rnf146, Tip60, Kap3, CG9967, CG6724, sta, ssp2, CG4768, CG1024, CG6136, CG7766, B4,
Rim2, Rpn2, Gint3, CG8839, CG9406, CG10395, mRpS28, hrm, YL-1, CysRS, Ugt36A1, nito, CG8788, Mo25, BI-1, Sbp2, CG17078, Mfe2, PIG-H, CG8031, Pink1, CG9951, CG6726, CG11658, CG7352,
toc, pcs, CG3520, TrxT, CG30059, nAChRbeta3, Sema1b, Mettl2, eIF4E6, mip120, Pak, Bx42, CG4592, sesB, Bet3, CG7565, CG4045, Spt, Kat60, Bicra, fs(1)Yb, ninaB, CG12713, Arf6, CG8369,
CG3386, CG12128, CG6236, CG42487, CG5290, CG3847, Hmt4-20, CG9175, CG11596, CG7519, nxf2, Rhp, CG10139, CG10171, CG31224, CG10565, CG30344, Naa40, Nup62, cbc, CCT7, Spp, CG9068, Prim1, dsd,
CG11052, CG6961, mrj, msd1, CG17681, MEP-1, ssh, Dok, bchs, Fit2, Tsp3A, Eb1, bai, betaCOP, stil, ref(2)P, CG7745, tmod, cnn, Hsp22, Pdhb, eIF4A, CG7798, Atg18a, PIG-O,
CG15892, mRpL12, CG11398, spd-2, PIG-N, CG1622, Acp98AB, CG9663, CG15771, Der-2, NKAIN, ND-23, NELF-B, CG2747, spoon, MED31, CG14985, CG30020, ORMDL, PGAP2, Arv1, PolA2, Charon, CG32104, bdg,
Npc2b, Usp16-45, CG14183, Art8, RpS15Ab, CalpA, CG9030, wcy, brv3, DUBAI, CG13398, Prp39, Sf3b2, CG1231, MED19, Kdm4A, Apl, Rbpn-5, U2af50, CG31928, bbc, Sema2a, RpL27, ctp, Sting,
Ufl1, CG12945, VhaPPA1-1, CG17612, CG31636, ArgRS, dom, sti, ncd, CG7987, Bub1, Polr1C, CG30380, sofe, CG32278, CG8389, Sec71, ast, CG33986, FBgn0031912, CG34355, Dcp-1, Sgf29, Camp, RnpS1,
SWIP, Tsr1, XRCC1, CG43155, pippin, CG2767, RpL35A, CG15117, Sara, CG9667, Urm1, CG2794, CG12081, Rho1, CG10307, CG31457, Tbcb, CG13667, prel, Gorab, Pym, mRpL52, Hmbs, Magi, smo,
mib2, Noa36, Der-1, CkIIbeta, CG15743, Usp30, Srp9, Tpr2, Fit1, CG30338, escl, Edc3, NiPp1, FBgn0029899, QIL1, mRpL27, RpS10a, GstS1, Myt1, CG15715, scramb2, Atu, MAN1, Hrs, HIPP1,
Spps, CG14102, CG2887, ana1, brn, FBgn0265434, CHOp24, CG12991, CG8745, Ras85D, CG13151, Pits, l(3)05822, Oga, CG9921, Spn, Rbfox1, Gr61a, CG13949, Blm, CG33557, AGO1, CG10324, Targ3, CG7006,
scra, Nup205, Cdc50, CG3939, ND-19, CG7492, CG10916, Prim2, Fer2LCH, DCTN4-p62, mud, CG4612, Ttc19, CG7065, blp, CG2991, Nab2, CG43897, TfIIEbeta, CG5214, twin, Zwilch, app, Bdp1, ovo,
fest, glo, ScpX, CG17127, RpL36A, CG10366, CG12236, Tpc1, rdgA, CG5276, nudC, CG8642, Nxt1, CG33995, CG5653, CG31800, Sec23, CG1544, aft, sunn, CG16989, beta-PheRS, RPA1, TP53INP, CG13871,
CG9084, CG8042, CG17746, FBgn0030294, CG5199, CG7182, mRpL36, su(w[a]), Gclm, Hyccin, Adss, Mnn1, Acox57D-p, GC1, CG5021, Wee1, CG14787, Ndf, CG14757, IntS12, Mocs2B, CG11396, Men-b, squ, Syx7,
CG5757, msps, CG18809, fz4, Usp20-33, CG32112, CG32554, Poc1, CG11779, FBgn0053092, Vps25, Rb97D, Trf4-1, CG8520, Myo31DF, BoYb, sel, SmE, CIAPIN1, Kcmf1, glob1, WRNexo, CNPYb, CG9018, Kdm2,
lsn, CG7789, Mps1, dx, FBgn0032906, Fs(2)Ket, cer, bisc, RpS27, cdm, Tsp26A, CG9986, CG9801, aln, dor, Sox102F, CG1571, MAPk-Ak2, rig, Saysd1, CG32772, Irp-1B, CG30096, Sf3b6, HPS1,
CG12121, mRpS24, Snx27, CG6933, cpa, Acn, Fic, Prp3, pch2, Mlf, mfr, HipHop, stas, SAK, CG9399, uncNacbeta, CycK, CG12107, CG7544, pea, CG32022, Ku80, Gem3, beag, Hsf,
Prx5, NP15.6, Rab18, CG18596, CG6325, CG33981, Rpi, CG1344, syd, hng1, Rrp45, bug, CG7457, CG12024, CG34288, Ugalt, CG8818, CG30195, CDase, COX4, FBgn0027885, CG31650, CG6310, ckn, eIF5,
Dcr-2, CG8478, Mvl, Roe1, Noc2, Golgin97, kat80, CG1271, CG12379, Ns2, Paip2, DCTN5-p25, tsu, CG11456, CG13088, ouib, ScsbetaG, CG30015, Grip75, Hph, Lztr1, CG7841, Cdc27, CG33257, nudE,
Mkrn1, CG4854, ThrRS, Jon65Ai, RpL9, CG4953, CG13085, CG7071, LanB1, Spred, CG7518, CG30161, c(2)M, Glyp, Grip163, MBD-R2, CG31365, CG9166, CG31751, CG14818, NTPase, Opa1, Pfdn1, Sld5, Cul2,
CG17202, Atac3, CG12811, CG3566, FRG1, Fdx1, Mettl4, htt, CG15710, CG10853, CG11999, gammaTub37C, Tgs1, pon, cib, CG31917, CG18135, Nep1, CG7849, mei-218, Vha68-2, Rab2, Hr78, ttv, jumu,
Rpp14b, spn-F, CG18549, d4, Wdr62, BNIP3, Cnot4, Ssdp, Lint-O, CG12093, CG5126, CG42372, Lerp, raptor, emei, CG34396, Upf2, Nrg, CG4452, zetaCOP, pira, CG30095, CG8765, stl, ZIPIC,
CG11563, lqfR, CG7168, CG32856, su(Hw), CG42375, CG14770, CG8289, Capr, TM9SF3, CG14722, Parg, JMJD5, CG1737, CG17855, CG6937, Sps2, Caper, RIC-3, MCU, Adat1, Syx6, Tsen54, CG12702, Srx,
Apc2, wdb, CCT6, CG6125, CG9578, CG13380, CG8243, Slik, fipi, Taf12, CtBP, nod, robls54B, CG8578, CG43066, CG17574, Tgi, Tfb4, cyst, 14-3-3zeta, CG4829, piwi, inaE, TfIIFalpha, CR31958,
Roc2, CG33096, CG8321, CG10907, CG4360, Naxe, Bap55, Efa6, MED22, CG15208, Mef2, TfIIA-S, CG10038, CG34408, CG6153, ATPCL, Cbl, sktl, CG4282, dao, Mad1, CG13751, CG17219, Coa7, DIP1,
Hsp60A, CG13955, crb, FBgn0022772, RhoBTB, Taf13, stwl, Nubp2, HDAC4, eIF3k, CG12617, FBgn0000054, CG3638, Rca1, Elys, Cam, CG8924, Vha36-1, Nasp, nenya, CG32187, Calr, Smg5, CG15824, Drak,
CG9132, Su(var)3-3, Bre1, CG9917, CG3777, ND-B18, Dnz1, EMC1, vap, Orai, ana3, Megf8, MED17, CG2852, Sin3A, CG11342, CG8613, CG11095, GXIVsPLA2, bun, RpS29, CG4238, PyK, S, CG3281,
mahj, exu, Brr2, Ada3, CG13032, Lk6, eIF2alpha, Cap-H2, CG2993, RfC4, ImpE3, CG3335, CG17118, PH4alphaEFB, Wdr37, Nprl3, Bap60, FBgn0030170, His3.3B, fzy, tefu, CG11300, CG13084, mthl7, ApepP,
CG7488, CG8149, ck, svr, AsnRS-m, Cyfip, CG32263, GCS1, Nf1, Dhfr, CG32075, drk, p53, rempA, Klp3A, CG33111, mub, ken, CG15536, CG4615, Eps-15, shv, Ehbp1, Vps37B, CG14312,
Pcf11, CG33964, vers, CG42376, Ran, Prosbeta4, Lcp9, CycT, Pcif1, Cpr60D, CG8401, CG31220, CG34195, AIMP1, eas, Eaf6, CG18731, GCS2beta, CG31898, ND-MWFE, Taf11, CG14683, l(3)07882, srl, Prosalpha6,
Wdr59, SMC1, WDR79, FBgn0261606, CG7730, cora, CG6409, CG34242, LBR, Ubc7, Sdc, Sap-r, CG34012, Atg2, Hydr1, BORCS7, polybromo, CG32590, Pop1, Chd1, Glys, CG16957, Taz, Chro, Liprin-alpha,
CG16903, Vha16-5, mip130, CG1824, Cdk12, jagn, CG30100, CG8043, Kap-alpha1, PIG-A, CG8611, pzg, Pex3, CG6294, Rfk, CG15308, Tsc1, CG9391, Dpck, CG7737, Atg5, prd1, CG8187, mRpL2, lmgA,
Wbp2, mRpL13, Pect, mms4, Sam-S, Polr2F, Atx2, CG2698, CG11279, AP-2alpha, CG12129, Pop2, CG8323, beta-Man, NAT1, CG5262, CG3631, Sbds, mus304, CG34005, mthl1, PheRS-m, CLIP-190, Acbp1, Mdh1,
alt, CG6813, CG12920, ocn, sno, AIMP2, Axs, CG1943, Pmvk, FBgn0001974, lds, CG4610, CG5191, rdx, Rpt3, CG11756, CG3603, CG13001, timeout, MKP-4, Tg, CG11983, Swt1, ear, e(r),
Incenp, CG5104, eRF1, CG3534, capt, Alr, fabp, Wdr82, Pif1, CG30383, ZnT49B, CG16721, CG10581, CG18273, CG3223, CG30379, Bro, CG7966, Duba, CG6511, CG13742, Psf1, beg, ZC3H3, Tak1,
Arms, Ctl1, Fdh, AP-1gamma, E(Pc), Pp1alpha-96A, Tsf2, Ercc1, Trf4-2, CG3085, RpL34a, Dbct, wek, Aprt, dUTPase, tara, atms, Slimp, jar, CG5854, Taf4, CG33017, Hr96, PolD2, C3G,
Stip1, CG2218, row, Hip14, Tango9, FBgn0259247, Tnks, CG33632, Trpgamma, SdhD, pn, schlank, jing, Alms1a, Tom70, Secp43, CG1965, GATAd, Mst85C, SelT, CG11927, CG10347, Arl6IP1, CG1103, mad2,
Fign, CG34279, CG30427, FBgn0261381, CG6664, CG8300, atl, spartin, Pcl, Polr3F, CG7430, CG7083, Nup358, endos, mbt, p47, CG5455, ArfGAP3, CG4598, CG14561, CG4424, Fkbp39, PRL-1, Spase25, Pdss2,
RAF2, Trmt61, CG7963, ClC-b, CSN3, CG1309, AnxB11, mri, Dso2, ATP6AP2, Orc3, CG8778, CG4572, ari-1, CG33523, hrg, scat, Pisd, mRpL33, RpS3, Coq4, Ptpmeg, Tdrd3, CG7646, CG32599,
Son, Bmcp, Pdrg1, Start1, CG15530, CG11474, Jra, ArfGAP1, BaraC, SkpA, Hacd2, CG5445, dj-1beta, Mer, Ctu1, Pmi, unk, lok, btn, CG12155, SNF4Agamma, CG5934, FBgn0011571, CG7655, Utx,
Sec16, M6, lncRNA:CR32368, ND-18, Cpsf160, Arpc3A, Gr5a, CG32533, roq, CG30022, CG2061, CG6418, CG7627, CG18508, CG7246, CG8679, sina, CG31495, Gr89a, CG3226, CG7694, CG6983, CG34159, CG34313, gig,
Rab4, Lcp3, eIF6, Vha100-1, Sfp24F, CG31886, Xbp1, Mettl3, Apt1, corolla, polo, Rint1, arm
